EC 3.2.1.B33: Sulfolobus shibatae beta-glycosidase (BRENDA)
Reaction: Hydrolysis of beta-glycosidic bonds with broad specificity. It prefers laminaribiose (beta1->3Glc), followed by sophorose (beta1->2Glc), gentiobiose (beta1->6Glc), and cellobiose (beta1->4Glc)
Class: Hydrolases > Glycosylases > Glycosidases, i.e. enzymes that hydrolyse O- and S-glycosyl compounds
Synonyms: Sulfolobus shibatae beta-glycosidase
KEGG pathways: Galactose metabolism; Starch and sucrose metabolism
MetaCyc pathways: cellulose degradation II (fungi); cyclobis-(1rarr6)-alpha-nigerosyl degradation; lactose degradation III
BRENDA pathways: cellulose degradation; metabolism of disaccharids

Protein:
- Saccharolobus shibatae, Saccharolobus shibatae DSM 5389, Saccharolobus shibatae JCM 8931 [Wolosowska 2004, Park 2007, Jung 2019]
- bglY (P50388); Saccharolobus shibatae, Saccharolobus shibatae JCM 8931 [Park 2005]

Substrates and products:
- transglycosylation activity is tested with lactose as a donor and various sugars as acceptors. When sucrose is used as an acceptor beta-D-galactopyranosyl-(1->6)-alpha-D-glucopyranosyl-beta-D-fructofuranoside is formed; Saccharolobus shibatae, Saccharolobus shibatae JCM 8931 [Park 2005]
- 2-nitrophenyl beta-D-galactopyranoside + H2O -> 2-nitrophenol + beta-D-galactopyranose; Saccharolobus shibatae, Saccharolobus shibatae DSM 5389 [Wolosowska 2004]
- 4-nitrophenyl beta-D-glucopyranoside + H2O -> 4-nitrophenol + D-glucopyranose; Saccharolobus shibatae, Saccharolobus shibatae JCM 8931 [Park 2005]
- 4-nitrophenyl beta-D-glucopyranoside + H2O -> 4-nitrophenol + D-glucopyranose (rate of hydrolysis is 43.8% relative to 2-nitrophenyl-beta-D-galactopyranoside); Saccharolobus shibatae, Saccharolobus shibatae DSM 5389 [Wolosowska 2004]
- cellobiose + glycerol -> beta-D-glucopyranosyl-(1->1)-D-glycerol + D-glucose; Saccharolobus shibatae [Jung 2019]
- cellobiose + glycerol -> beta-D-glucopyranosyl-(1->2)-D-glycerol + D-glucose; Saccharolobus shibatae [Jung 2019]
- cellobiose + glycerol -> beta-D-glucopyranosyl-(1->3)-D-glycerol + D-glucose; Saccharolobus shibatae [Jung 2019]
- cellobiose + H2O -> D-glucose + D-glucose (rate of hydrolysis is 25.4% relative to 2-nitrophenyl-beta-D-galactopyranoside); Saccharolobus shibatae, Saccharolobus shibatae DSM 5389 [Wolosowska 2004]
- cellobiose + H2O -> D-glucose + D-glucose (the enzyme prefers laminaribiose (beta1->3Glc), followed by sophorose (beta1->2Glc), gentiobiose (beta1->6Glc), and cellobiose (beta1->4Glc)); Saccharolobus shibatae, Saccharolobus shibatae JCM 8931 [Park 2007]
- gentiobiose + H2O -> D-glucose + D-glucose (the enzyme prefers laminaribiose (beta1->3Glc), followed by sophorose (beta1->2Glc), gentiobiose (beta1->6Glc), and cellobiose (beta1->4Glc)); Saccharolobus shibatae, Saccharolobus shibatae JCM 8931 [Park 2007]
- lactose + H2O -> D-glucose + beta-D-galactose (strong intermolecular transglycosylation activity. Various intermolecular transfer products are formed, indicating that the enzyme prefers lactose as a good acceptor as well as a donor); Saccharolobus shibatae, Saccharolobus shibatae JCM 8931 [Park 2007]
- lactose + H2O -> D-glucose + D-galactose (rate of hydrolysis is 15.7% relative to 2-nitrophenyl-beta-D-galactopyranoside); Saccharolobus shibatae, Saccharolobus shibatae DSM 5389 [Wolosowska 2004]
- laminaribiose + H2O -> D-glucose + D-glucose (the enzyme prefers laminaribiose (beta1->3Glc), followed by sophorose (beta1->2Glc), gentiobiose (beta1->6Glc), and cellobiose (beta1->4Glc)); Saccharolobus shibatae, Saccharolobus shibatae JCM 8931 [Park 2007]
- sophorose + H2O -> D-glucose + D-glucose (the enzyme prefers laminaribiose (beta1->3Glc), followed by sophorose (beta1->2Glc), gentiobiose (beta1->6Glc), and cellobiose (beta1->4Glc)); Saccharolobus shibatae, Saccharolobus shibatae JCM 8931 [Park 2007]

Metals and ions:
- Mn2+ (no effect by 1-5 mM. Addition of 10 mM of MnCl2 enhances the hydrolysis activity of rSSG up to 23% whereas most metal ions do not show any considerable effect); Saccharolobus shibatae [Park 2007]

Activators (+):
- 2-mercaptoethanol (increases of the hydrolysis activity); Saccharolobus shibatae [Park 2007]
- dithiothreitol (increases the hydrolysis activity); Saccharolobus shibatae [Park 2007]
- phenylmethanesulfonyl fluoride (5 mM, 1.1fold activation); Saccharolobus shibatae [Wolosowska 2004]

Inhibitors (-):
- 1,10-phenanthroline (5 mM, no inhibition of 2-nitrophenyl beta-D-galactopyranoside hydrolysis, 5% inhibition of 4-nitrophenyl beta-D-glucopyranoside hydrolysis); Saccharolobus shibatae [Wolosowska 2004]
- 4-chloromercuribenzoate (5 mM, 94% inhibition of 2-nitrophenyl beta-D-galactopyranoside hydrolysis, 90% inhibition of 4-nitrophenyl beta-D-glucopyranoside hydrolysis); Saccharolobus shibatae [Wolosowska 2004]
- Ba2+ (1 mM, 5% inhibition of 2-nitrophenyl beta-D-galactopyranoside hydrolysis, 6% inhibition of 4-nitrophenyl beta-D-glucopyranoside hydrolysis); Saccharolobus shibatae [Wolosowska 2004]
- Ca2+ (1 mM, 5% inhibition of 2-nitrophenyl beta-D-galactopyranoside hydrolysis, 6% inhibition of 4-nitrophenyl beta-D-glucopyranoside hydrolysis); Saccharolobus shibatae [Wolosowska 2004]
- Cd2+ (no inhibition of 2-nitrophenyl beta-D-galactopyranoside hydrolysis, 12% inhibition of 4-nitrophenyl beta-D-glucopyranoside hydrolysis); Saccharolobus shibatae [Wolosowska 2004]
- Cu2+ (1 mM, 81% inhibition of 2-nitrophenyl beta-D-galactopyranoside hydrolysis, 36% inhibition of 4-nitrophenyl beta-D-glucopyranoside hydrolysis); Saccharolobus shibatae [Wolosowska 2004]
- Fe2+ (1 mM, 1% inhibition of 2-nitrophenyl mbeta-D-galactopyranoside hydrolysis, 16% inhibition of 4-nitrophenyl beta-D-glucopyranoside hydrolysis); Saccharolobus shibatae [Wolosowska 2004]
- Hg2+ (1 mM, complete inhibition of 2-nitrophenyl beta-D-galactopyranoside hydrolysis and 4-nitrophenyl beta-D-glucopyranoside hydrolysis); Saccharolobus shibatae [Wolosowska 2004]
- monoiodoacetate (5 mM, 3% inhibition of 2-nitrophenyl beta-D-galactopyranoside hydrolysis, no inhibition of 4-nitrophenyl beta-D-glucopyranoside hydrolysis); Saccharolobus shibatae [Wolosowska 2004]
- Zn2+ (1 mM, complete inhibition of 2-nitrophenyl beta-D-galactopyranoside hydrolysis and 4-nitrophenyl beta-D-glucopyranoside hydrolysis); Saccharolobus shibatae [Wolosowska 2004]

Specific activity:
- 292.5 µmol/min/mg (75°C, pH not specified in the publication); Saccharolobus shibatae [Park 2005]

Localisation:
- cytoplasm; Saccharolobus shibatae [Wolosowska 2004]

Subunits:
- x * 57000, SDS-PAGE; Saccharolobus shibatae [Park 2005]
- tetramer (4 * 57000, SDS-PAGE); Saccharolobus shibatae [Park 2007]

Molecular weight:
- 240000 Da (gel filtration); Saccharolobus shibatae [Park 2007]
- 57000 Da (4 * 57000, SDS-PAGE); Saccharolobus shibatae [Park 2007]
- 57000 Da (x * 57000, SDS-PAGE); Saccharolobus shibatae [Park 2005]
- 57400 Da (MALDI-TOF MS); Saccharolobus shibatae [Park 2005]

pH optimum:
- 5; Saccharolobus shibatae [Park 2007]
- 5 (assay at); Saccharolobus shibatae [Park 2005]
- 5.5; Saccharolobus shibatae [Wolosowska 2004]

pH range:
- 4.2-6.9 (about 80% of maximal activity); Saccharolobus shibatae [Wolosowska 2004]
- 5-7 (pH 4.0: apout 5% of maximal activity, pH 5.0: maximal activity, pH 7.0: about 40% of maximal activity); Saccharolobus shibatae [Park 2007]

Temperature optimum:
- 70 °C (assay at); Saccharolobus shibatae [Wolosowska 2004]
- 75 °C (assay at); Saccharolobus shibatae [Park 2005]
- 95 °C; Saccharolobus shibatae [Park 2007]
- 98 °C (hydrolysis of 2-nitrophenyl beta-D-galactopyranoside or 4-nitrophenyl beta-D-glucopyranoside); Saccharolobus shibatae [Wolosowska 2004]

Temperature range:
- 80-100 °C (80°C: about 70% of maximal activity, 100°C: about 80% of maximal activity); Saccharolobus shibatae [Park 2007]

Thermal stability:
- 70 °C (the enzyme retains 50% of the initial activity towards 2-nitrophenyl beta-D-galactopyranoside or 4-nitrophenyl beta-D-glucopyranoside after 146 h and 127 h of incubation in phosphate (pH 7.2) or acetate (pH 5.5) buffers. The half-lifes of the enzyme activity at this temperature are decreased after preincubation in acetate buffer (pH 5.5) up to 32 and 27 h, respectively); Saccharolobus shibatae [Wolosowska 2004]
- 75 °C (half-life: 15 h); Saccharolobus shibatae [Park 2007]
- 80 °C (5 h, in 0.1 M acetate buffer (pH 5.5), the enzyme retained about 67% of the initial activity); Saccharolobus shibatae [Wolosowska 2004]
- 95 °C (half-life: 3.9 min); Saccharolobus shibatae [Park 2007]
- 98 °C (half-life at pH 7.2: 54 min, half-life at pH 5.5: 30 min); Saccharolobus shibatae [Wolosowska 2004]

Cloning:
- expression in Escherichia coli; Saccharolobus shibatae [Park 2005, Park 2007]

Application:
- food industry (processing of lactose-containing products); Saccharolobus shibatae [Wolosowska 2004]
- synthesis (synthesis of beta-glucosylglycerol and its derivatives through the transglycosylation by Sulfolobus shibatae beta-glycosidase SSG and Deinococcus geothermalis amylosucrase DGAS. SSG catalyzes a transglycosylation reaction with glycerol as an acceptor and cellobiose as a donor to produce 56% of beta-D-glucopyranosyl-(1->1/3)-D-glycerol and beta-D-glucopyranosyl-(1->4)-D-glycerol. As a result, 61% of alpha-D-glucopyranosyl-(1->4)-beta-D-glucopyranosyl-(1->1/3)-D-glycerol and 28% of alpha-D-maltopyranosyl-(1->4)-beta-D-glucopyranosyl-(1->1/3)-D-glycerol are synthesized as unnatural glucosylglycerols); Saccharolobus shibatae [Jung 2019]

Names used:
- Sulfolobus shibatae beta-glycosidase; Saccharolobus shibatae [Park 2007]

References:
[Park 2005] Park, N.Y.; Baek, N.I.; Cha, J.; Lee, S.B.; Auh, J.H.; Park, C.S. Production of a new sucrose derivative by transglycosylation of recombinant Sulfolobus shibatae beta-glycosidase (2005), Carbohydr. Res., 340, 1089-1096.
[Wolosowska 2004] Wolosowska, S.; Synowiecki, J. Thermostable beta-glucosidase with a broad substrate specificity suitable for processing of lactose-containing products (2004), Food Chem., 85, 181-187.
[Park 2007] Park, N.Y.; Cha, J.; Kim, D.O.; Park, C.S. Enzymatic characterization and substrate specificity of thermostable beta-glycosidase from hyperthermophilic archaea, Sulfolobus shibatae, expressed in Escherichia coli (2007), J. Microbiol. Biotechnol., 17, 454-460.
[Jung 2019] Jung, D.H.; Seo, D.H.; Park, J.H.; Kim, M.J.; Baek, N.I.; Park, C. Enzymatic synthesis of beta-glucosylglycerol and its unnatural glycosides via beta-glycosidase and amylosucrase (2019), J. Microbiol. Biotechnol., 28, 562-570 .